MNXR185181: reaction in the MetaNetX namespace

Reaction: an electron-transfer quinol + L-methionine (S)-S-oxide residue = L-methionine residue + an electron-transfer quinone + H2O
Mass and charge balanced.
Compounds:
- an electron-transfer quinol (MNXM162252; metacycM:ETR-Quinols), C6H2O2*4, charge 0, SMILES [*]C1=C([*])C(O)=C([*])C([*])=C1O
- L-methionine (S)-S-oxide residue (MNXM730584; chebi:44120), C5H9NO2S*2, charge 0, SMILES [*]N[C@@H](CC[S@](C)=O)C([*])=O
- L-methionine residue (MNXM1928; chebi:16044), C5H9NOS*2, charge 0, SMILES [*]N[C@@H](CCSC)C([*])=O
- an electron-transfer quinone (MNXM2824; metacycM:ETR-Quinones), C6O2*4, charge 0, SMILES [*]C1=C([*])C(=O)C([*])=C([*])C1=O
- H2O (WATER; mnx:WATER), H2O, charge 0, SMILES [H]O[H]

The same reaction in each source database:
- ModelSEED rxn43483: H2O + ETR-Quinones + Protein-L-methionine = ETR-Quinols + Protein-L-methionine-S-S-oxides
